PLXNA4+PLXNA2+NRP1
Organism: Homo sapiens

Ligands in cell-cell communication lists:
1. SEMA3B (Semaphorin-3B): listed by ICELLNET v2; Semaphorin; PMID 25335892